Organism: Mycobacterium ulcerans

Genes, in cluster order
- MUP_00010: original product: probable replication protein Rep
- MUP_00020: original product: hypothetical protein
- MUP_00030: original product: hypothetical protein
- MUP_00040: original product: hypothetical protein
- MUP_00050 (326 aa, -): original product: possible chromosome partitioning protein ParA
- MUP_00060: original product: hypothetical protein
- MUP_00070: original product: conserved hypothetical protein
- MUP_00080: original product: possible nucleic acid binding protein
- MUP_00090: original product: hypothetical protein
- MUP_00100: original product: hypothetical protein
- MUP_00110 (660 aa, +): original product: probable transmembrane serine/threonine-protein kinase PknQ; EC 2.7.1.-
- MUP_00120 (87 aa, -): original product: hypothetical protein
- MUP_00130: original product: possible conserved membrane protein
- MUP_00140: original product: putative integral membrane protein
- MUP_00150: original product: possible secreted protein
- MUP_00160: original product: hypothetical protein
- MUP_00170: original product: possible conserved transmembrane protein
- MUP_00180 (362 aa, -): original product: probable forkhead-associated protein
- MUP_00190: original product: probable conserved membrane protein
- MUP_00200: original product: conserved hypothetical protein
- MUP_00210 (87 aa, +): original product: possible transcriptional regulatory protein
- MUP_00220: original product: probable transposase for the insertion element IS2606
- MUP_00230 (210 aa, -): original product: hypothetical protein
- MUP_00240: original product: hypothetical protein
- MUP_00250: original product: putative transposase
- MUP_00260: original product: probable transposase for the insertion element IS2606
- MUP_00270 (272 aa, -): original product: putative transposase
- MUP_00280 (579 aa, -): original product: putative transposase
- MUP_00290: original product: probable transposase for the insertion element IS2404 (fragment)
- MUP_00300: original product: probable transposase for the insertion element IS2404 (fragment)
- MUP_00310: original product: probable transposase for the insertion element IS2606
- MUP_00320: polyketide synthase. original product: Type I modular polyketide synthase; category: 1.1 PKS
- MUP_00330: original product: putative transposase
- MUP_00340: original product: putative transposase
- MUP_00350 (237 aa, +): original product: putative transposase
- MUP_00360 (444 aa, -): original product: probable transposase for the insertion element IS2606
- MUP_00370: original product: putative transposase
- MUP_00380: hypothetical protein. original product: possible thioesterase; category: 5.4 hypothetical protein
- MUP_00390: polyketide synthase. original product: Type I modular polyketide synthase; category: 1.1 PKS
- MUP_00400 (16990 aa, -): polyketide synthase. original product: Type I modular polyketide synthase; category: 1.1 PKS
- MUP_00410: original product: putative transposase
- MUP_00420: original product: putative transposase
- MUP_00430: original product: putative transposase
- MUP_00440: original product: putative truncated transposase
- MUP_00450: putative acyltransferase. original product: probable beta-ketoacyl synthase-like protein; category: 3.4 other modification
- MUP_00460: original product: possible membrane protein
- MUP_00470: original product: probable transposase for the insertion element IS2404 (fragment)
- MUP_00480: original product: probable transposase for the insertion element IS2404 (fragment)
- MUP_00490: original product: putative transposase
- MUP_00500 (444 aa, +): original product: probable transposase for the insertion element IS2606
- MUP_00510: original product: putative transposase
- MUP_00520 (277 aa, +): original product: putative transposase
- MUP_00530: putative cytochrome P450. original product: probable cytochrome p450 150 cyp150; category: 3.3 modification reduction
- MUP_00540: original product: possible integrase fragment
- MUP_00550: original product: probable transposase for the insertion element IS2606
- MUP_00560: original product: hypothetical protein
- MUP_00570 (258 aa, -): original product: possible lipoprotein
- MUP_00580 (345 aa, -): original product: possible site-specific recombinase
- MUP_00590 (348 aa, -): original product: probable transposase for the insertion element IS2404
- MUP_00600 (173 aa, +): original product: probable transposase for the insertion element IS2606 (fragment)
- MUP_00610 (302 aa, +): original product: probable transposase for the insertion element IS2606 (fragment)
- MUP_00620: original product: probable transposase for the insertion element IS2404 (fragment)
- MUP_00630 (113 aa, +): original product: probable transposase for the insertion element IS2404 (fragment)
- MUP_00640: original product: possible conserved membrane protein
- MUP_00650 (293 aa, -): original product: conserved hypothetical protein
- MUP_00660: original product: conserved hypothetical protein
- MUP_00670: original product: conserved hypothetical protein
- MUP_00680: original product: conserved membrane protein
- MUP_00690: original product: probable transposase for the insertion element IS2606
- MUP_00700: original product: conserved hypothetical protein
- MUP_00710: original product: conserved hypothetical protein
- MUP_00720: original product: conserved hypothetical protein
- MUP_00730: original product: conserved hypothetical protein
- MUP_00740: original product: possible membrane protein
- MUP_00750: original product: hypothetical protein
- MUP_00760: original product: possible membrane protein
- MUP_00770: original product: conserved hypothetical
- MUP_00780: original product: conserved hypothetical
- MUP_00790: original product: conserved hypothetical protein
- MUP_00800: original product: conserved hypothetical protein
- MUP_00810 (514 aa, -): original product: conserved hypothetical protein

The cluster makes Mycolactone (DoBISCUIT).